Cholesterol metabolism in Trigonella foenum-graecum (Fenugreek)

Class: Steroid metabolism

Member: Cytochrome P450 CYP72A613, gene CYP72A613, UniProt A0A517FNC9, EC 1.14.14.-
  Location: Membrane; Single-pass membrane protein
  Function: Involved in the biosynthesis of spiroketal steroid and saponin natural products from cholesterol such as diosgenin and analogs (e.g. furostanol and spirostanol), plant defense compounds used as main precursors for the industrial production of steroid hormones (PubMed:31324795). During the 5,6-spiroketalization of cholesterol, may catalyze the 27-monohydroxylation of furostanol-type steroid to an intermediate product that undergoes a stereospecific formation of the terminal heterocycle to yield diosgenin (PubMed:31324795).
  Evidence for the pathway: experimental (PMID:31324795)
Member: Cytochrome P450 CYP82J17, gene CYP82J17, UniProt A0A517FND1, EC 1.14.14.-
  Location: Membrane; Single-pass membrane protein
  Function: Involved in the biosynthesis of spiroketal steroid and saponin natural products from cholesterol such as diosgenin and analogs (e.g. furostanol and spirostanol), plant defense compounds used as main precursors for the industrial production of steroid hormones (PubMed:31324795). During the 5,6-spiroketalization of cholesterol, may catalyze the 27-monohydroxylation of furostanol-type steroid to an intermediate product that undergoes a stereospecific formation of the terminal heterocycle to yield diosgenin (PubMed:31324795).
  Evidence for the pathway: experimental (PMID:31324795)
Member: Cholesterol 16,22-dihydroxylase CYP90G4, gene CYP90B50, UniProt A0A517FND3, EC 1.14.14.-
  Location: Membrane; Single-pass membrane protein
  Function: Involved in the biosynthesis of spiroketal steroid and saponin natural products from cholesterol such as diosgenin and analogs (e.g. furostanol and spirostanol), plant defense compounds used as main precursors for the industrial production of steroid hormones (PubMed:31324795). During the 5,6-spiroketalization of cholesterol, catalyzes the hydroxylation of cholesterol to form 16S,22S-dihydroxycholesterol and, possibly, the subsequent conversion of 16S,22S-dihydroxycholesterol into 16-oxo-22-hydroxy-cholesterol and 16-hydroxy-22-oxo-cholesterol (PubMed:31324795). 16-hydroxy-22-oxo-cholesterol submit a spontaneous reaction leading to the production of furostanol-type steroid diastereomers, precursors of diosgenin (PubMed:31324795).
  Evidence for the pathway: experimental (PMID:31324795)
Member: Cholesterol 22-monohydroxylase CYP90B51, gene CYP90B51, UniProt A0A517FNC6, EC 1.14.14.-
  cholesterol + reduced [NADPH--hemoprotein reductase] + O2 => (22S)-22-hydroxycholesterol + oxidized [NADPH--hemoprotein reductase] + H2O + H(+) [RHEA:69839] PMID:31324795
  Location: Membrane; Single-pass membrane protein
  Function: Canonical brassinosteroid (BR)-biosynthetic enzyme capable of converting cholesterol to 22S-hydroxycholesterol via sterol-C22 hydroxylation.
  Evidence for the pathway: experimental (PMID:31324795)
